Organism: Brucella melitensis 16M
Source: RegPrecise 3
Regulator type: Transcription factor
Regulation mode: repressor
Size: 14 genes in 9 operons
Method: comparative genomics reconstruction; positions are relative to the first gene's start codon

Regulated operons:
- zwf-pgl-edd. Site: AATTTAAATCGATTAGATAT at -94 (score 5.5). Genes: zwf (BMEII0513): Glucose-6-phosphate 1-dehydrogenase (EC 1.1.1.49); pgl (BMEII0512): 6-phosphogluconolactonase (EC 3.1.1.31), eukaryotic type; edd (BMEII0511): Phosphogluconate dehydratase (EC 4.2.1.12).
- mgsA-glk. Site: GATTTAAAACGATTTAGCCG at -59 (score 4.9). Genes: mgsA (BMEII0252): Methylglyoxal synthase (EC 4.2.3.3); glk (BMEII0251): Glucokinase (EC 2.7.1.2).
- eda. Site: GATTTAAATCGATTTATAAG at -75 (score 5.4). Genes: eda (BMEII0009): 2-dehydro-3-deoxyphosphogluconate aldolase (EC 4.1.2.14) / 4-Hydroxy-2-oxoglutarate aldolase (EC 4.1.3.16).
- mdh-sucC-sucD. Site: AAATCTAACCGATTGAAAAC at -155 (score 5). Genes: mdh (BMEI0137): Malate dehydrogenase (EC 1.1.1.37); sucC (BMEI0138): Succinyl-CoA ligase [ADP-forming] beta chain (EC 6.2.1.5); sucD (BMEI0139): Succinyl-CoA ligase [ADP-forming] alpha chain (EC 6.2.1.5).
- pckA. Sites: CGGGTTAAACGATTTAAAAA at -149 (score 4.6); ATTTTAAATCGATTAAATAT at -120 (score 5.8). Genes: pckA (BMEI2037): Phosphoenolpyruvate carboxykinase (EC 4.1.1.49).
- glpX. Site: GCTCTAAATCGATTAAGGCT at -158 (score 4.6). Genes: glpX (BMEI0726): Fructose-1,6-bisphosphatase, GlpX type (EC 3.1.3.11).
- pgi. Site: AGATTAAATCGATTTGATTC at -32 (score 5.4). Genes: pgi (BMEI1636): Glucose-6-phosphate isomerase (EC 5.3.1.9).
- scrK. Site: ATTTTCAATCGATTTAACAG at -47 (score 5.5). Genes: scrK (BMEI1833): Fructokinase (EC 2.7.1.4).
- BMEI0244. Site: GAATTAAATGGTTTTAAATT at -59 (score 5). Genes: BMEI0244: Transaldolase (EC 2.2.1.2).

Regulon: PckR regulon
Biological process: Central carbohydrate metabolism
Regulator family: LacI
Regulator locus tag: BMEII0312
Regulog: PckR - Rhizobiales
